# HOPS complex
Organism: Saccharomyces cerevisiae S288C
Source: CYC2008 curated catalogue

Subunits:
PEP3
PEP5
VAM6
VPS16
VPS33
VPS41

Method: Affinity Capture-Western
References: PMID 10944212